rrf-3 in spermatogenesis
Organism: Caenorhabditis elegans
Type: Gene Ontology causal activity model

Activities:
1. RNA-directed RNA polymerase activity, enabled by rrf-3 [GO_REF:0000002]
   part of: spermatogenesis [PMID 7056795]

Gene products: rrf-3